Pathway figure: Wnt/Beta-catenin signaling as a useful therapeutic target in hepatoblastoma
Paper: Wnt/β-catenin signaling as a useful therapeutic target in hepatoblastoma. Ying-Li Sha, et al. Biosci Rep. 2019 Sep 30;39(9):BSR20192466. PMC6757184, Figure 1
Candidate Homo sapiens genes, from OCR of the figure and alias matching: CTNNB1, FHL2, GSK3B, EGF, SLC38A1

Caption: There may be activation of glypican-3, NF-kB, GSK-3β, ERK1/2 and/or co-activator of β-catenin, i.e. FHL2. Activation of β-catenin signaling may induce different pathways to induce the development of hepatoblastoma including inhibition of TNF-α-dependent apoptosis, increase in the secretion of epithelial growth factor (EGF) and formation of complex of β-catenin with YAP-1 protein. This interaction may activate mTOR pathway to increase the expression of SLC38A1 (amino acid transporter) that may be critical in the development of hepatoblastoma. Abbreviations: mTOR, mammalian target of rapamycin; TNF-α, tumor necrosis factor-α.
